PRDM13: pathway-derived functional interactions
Reactome functional interaction network. Organism: Homo sapiens.

PRDM13 is acted on by [expression control] CTBP2, SUZ12.